MNXR154193: Alkaline Ceramidase 3 (Acer3) Or Alkaline Ceramidase 2 (Acer2)

Reaction: (4R)-hydroxysphinganine + Rtotal c = Phytoceramide + H2O
Not balanced or not checked.
Compounds:
- (4R)-hydroxysphinganine (MNXM1104918; chebi:64124), C18H40NO3, charge 1, SMILES CCCCCCCCCCCCCC[C@@H](O)[C@@H](O)[C@@H]([NH3+])CO
- Rtotal c (MNXM739608; biggM:Rtotal), CO2*, charge -1, SMILES [*]C(=O)[O-]
- Phytoceramide (MNXM742038; biggM:phcrm_hs), C19H38NO4*, charge 0, SMILES [*]C(=O)NC(CO)[C@H](O)C(O)CCCCCCCCCCCCCC
- H2O (WATER; mnx:WATER), H2O, charge 0, SMILES [H]O[H]

The same reaction in each source database:
- BiGG ACER23g (Alkaline Ceramidase 3 (Acer3) Or Alkaline Ceramidase 2 (Acer2)): Rtotal c + Phytosphingosine = H2O H2O + Phytoceramide
- BiGG ACER31r (Alkaline Ceramidase 3 (Acer3)): Rtotal c + Phytosphingosine = H2O H2O + Phytoceramide
